Live cell imaging and systems biology
Live cell imaging and systems biology. Myong-Hee Sung, et al. Wiley Interdiscip Rev Syst Biol Med. ;3(2):167-182. PMC2992103, F3

A simplified network for the canonical NF-κB pathway consisting of active IKK, IκBα, and NF-κB are represented in a navigational map (A) and in a schematic diagram (B). Many upsteam signals (factors like Tumor Necrosis Factor-α, Interleukin-1, and Lipopolysaccharide, or cell surface receptor signaling from T cell/B cell receptors) induce the kinase activity of IKK. Phosphorylation of two specific serines in IκBα by IKK initiates the degradation of IκBα by the proteasome. Free NF-κB then translocates to the nucleus and activates IκBα gene transcription. Newly synthesized IκBα binds to NF-κB in the nucleus or in the cytoplasm. Numerous molecular mechanisms down-regulate the post-stimulus kinase activity of IKK. IKKO indicates an inactive form without catalytic activity. NF-κBnuc represents the nuclear species. NF-κB itself exists most predominantly as a heterodimer of p65 (transcriptionally active) and p50 subunits. Symbols were used in the navigational map (A) according to the WIRE guideline: Briefly, a circle indicates a protein molecule. Boxed circles are protein complexes. A ‘+’ sign in an arrow represents a positive (activating) effect.

Candidate Homo sapiens genes, from OCR of the figure and alias matching: TRG, IKBKB, TNF, TRD, RELB, TRA, TRB, NFKBIA, IKBKG, CHUK, IL1A, BCR, IL1B, NFKB2, NUCB1, NFKB1, IRF6, REL, RELA
